Signed signalling graph, receptors to effectors. Organism: Homo sapiens.

- KCNQ1 activates (+) potassium atom; SLC12A2; PRKACA; ADCY3
- SLC12A2 activates (+) potassium atom; sodium atom; chloride; PRKACA; ADCY3
- PRKACA (any of PRKACA, PRKACB, PRKACG) activates (+) CFTR; ADCY3
- CFTR activates (+) chloride
- PRKCA activates (+) PLCG1; ACTB
- PLCG1 (any of PLCG1, PLCG2) activates (+) Lipid degradation
- TCIRG1 (any of TCIRG1, ATP6V1G3, ATP6V0E2, ATP6V0A2, ATP6V0D2, ATP6V1C2, ATP6V0A4, ATP6V1D, ATP6V1H, ATP6V1A, ATP6V1B1, ATP6V1B2, ATP6V0C, ATP6V1C1, ATP6V1E1, ATP6V0B, ATP6V1G2, ATP6V0A1, ATP6AP1, ATP6V0E1, ATP6V1E2, ATP6V0D1, ATP6V1F, ATP6V1G1) activates (+) hydron
- ERO1A activates (+) PDIA4
- GNAS activates (+) ADCY3
- ADCY3 (any of ADCY3, ADCY9) activates (+) cAMP biosynthesis

Genes (40): ACTB, ACTG1, ADCY3, ADCY9, ATP6AP1, ATP6V0A1, ATP6V0A2, ATP6V0A4, ATP6V0B, ATP6V0C, ATP6V0D1, ATP6V0D2, ATP6V0E1, ATP6V0E2, ATP6V1A, ATP6V1B1, ATP6V1B2, ATP6V1C1, ATP6V1C2, ATP6V1D, ATP6V1E1, ATP6V1E2, ATP6V1F, ATP6V1G1, ATP6V1G2, ATP6V1G3, ATP6V1H, CFTR, ERO1A, GNAS, KCNQ1, PDIA4, PLCG1, PLCG2, PRKACA, PRKACB, PRKACG, PRKCA, SLC12A2, TCIRG1

Pathway: Vibrio cholerae infection